# Ergosteryl-3beta-O-L-aspartate
KEGG compound C22691

Properties:
- Formula: C32H49NO4
- Exact mass: 511.3662
- Mol weight: 511.73

Reactions:
- L-Aspartyl-tRNA(Asp) + Ergosterol <=> tRNA(Asp) + Ergosteryl-3beta-O-L-aspartate (R13187, EC 2.3.2.37)
- Ergosteryl-3beta-O-L-aspartate + H2O <=> Ergosterol + L-Aspartate (R13190, EC 3.1.1.121)

Cross-references:
- PubChem: 497620046
